camera-type eye development enabled by dspa Drer
GO-CAM causal activity model. Organism: Danio rerio.
Gene products: dspa, dspb, mcm2, mif, neurod4, nop58, nr2f1a, nr2f1b, smad6b, tcf12, tead1a, tead1b, utp4, vgll2a, vgll2b

Activities:
1. activity of dspa [genetic interaction: PMID 34162866]
   is causally upstream of or within camera-type eye development [genetic interaction: PMID 34162866]
2. activity of dspb [genetic interaction: PMID 34162866]
   is causally upstream of or within camera-type eye development [genetic interaction: PMID 34162866]
3. activity of tead1a [genetic interaction: PMID 34162866]
   is causally upstream of or within camera-type eye development [genetic interaction: PMID 34162866]
4. activity of tead1b [genetic interaction: PMID 34162866]
   is causally upstream of or within camera-type eye development [genetic interaction: PMID 34162866]
5. activity of vgll2a [genetic interaction: PMID 34162866]
   is causally upstream of or within camera-type eye development [genetic interaction: PMID 34162866]
6. activity of vgll2b [genetic interaction: PMID 34162866]
   is causally upstream of or within camera-type eye development [genetic interaction: PMID 34162866]
7. activity of nr2f1a [genetic interaction: PMID 34162866]
   is causally upstream of or within camera-type eye development [genetic interaction: PMID 34162866]
8. activity of nr2f1b [genetic interaction: PMID 34162866]
   is causally upstream of or within camera-type eye development [genetic interaction: PMID 34162866]
9. activity of neurod4 [mutant phenotype: PMID 34162866]
   is causally upstream of or within camera-type eye development [mutant phenotype: PMID 34162866]
10. activity of mcm2 [mutant phenotype: PMID 34162866]
   is causally upstream of or within camera-type eye development [mutant phenotype: PMID 34162866]
11. activity of mif [mutant phenotype: PMID 34162866]
   is causally upstream of or within camera-type eye development [mutant phenotype: PMID 34162866]
12. activity of nop58 [mutant phenotype: PMID 34162866]
   is causally upstream of or within camera-type eye development [mutant phenotype: PMID 34162866]
13. activity of utp4 [mutant phenotype: PMID 34162866]
   is causally upstream of or within camera-type eye development [mutant phenotype: PMID 34162866]
14. activity of tcf12 [mutant phenotype: PMID 34162866]
   is causally upstream of or within camera-type eye development [mutant phenotype: PMID 34162866]
15. activity of smad6b [mutant phenotype: PMID 34162866]
   is causally upstream of or within camera-type eye development [mutant phenotype: PMID 34162866]